# References for The Urate Transporter (UAT) Family (TC 9.B.9)

Leal-Pinto, E., B.E. Cohen, and R.G. Abramson. (1999). Functional analysis and molecular modeling of a cloned urate transporter/channel. J. Membr. Biol. 169: 13-27.
Leal-Pinto, E., B.E. Cohen, M.S. Lipkowitz, and R.G. Abramson. (2002). Functional analysis and molecular model of the human urate transporter/channel, hUAT. Am. J. Physiol. Renal Physiol 283: F150-163.
Leal-Pinto, E., W. Tao, J. Rappaport, M. Richardson, B.A. Knorr, and R.G. Abramson. (1997). Molecular cloning and functional reconstitution of a urate transporter/channel. J. Biol. Chem. 272: 617-625.
Li, S., H. Liao, L. Luo, B. Meng, F. Zheng, L. Sheng, H. Zhao, Y. Huan, L. Lei, J. Zhai, K. Zhao, J. Tian, T. Wu, G. Li, J. Pang, and H. Huang. (2024). Proline-derived quinoline formamide compounds as human urate transporter 1 inhibitors with potent uric acid-lowering activities. Eur J Med Chem 269: 116327.
Lipkowitz, M.S., E. Leal-Pinto, B.E. Cohen, and R.G. Abramson. (2002). Galectin 9 is the sugar-regulated urate transporter/channel UAT. Glycoconj J 19: 491-498.
Liu, M.Q., H.F. Zhao, Z.Y. Zhao, Y.H. Zhang, and Y. Dong. (2025). Preparation, identification and potential mechanism of novel urate-lowering active peptide from hemp protein: From animal model to computer simulation. Food Res Int 214: 116643.
Ng, H.Y., Y.T. Lee, W.H. Kuo, P.C. Huang, W.C. Lee, and C.T. Lee. (2018). Alterations of Renal Epithelial Glucose and Uric Acid Transporters in Fructose Induced Metabolic Syndrome. Kidney Blood Press Res 43: 1822-1831.
Pang, Y., E. Maxwell, P. Sindrewicz-Goral, A. Shapanis, S. Li, M. Morgan, and L.G. Yu. (2022). Galectin-3 Is a Natural Binding Ligand of MCAM (CD146, MUC18) in Melanoma Cells and Their Interaction Promotes Melanoma Progression. Biomolecules 12:.
Rappoport, J.Z., M.S. Lipkowitz, and R.G. Abramson. (2001). Localization and topology of a urate transporter/channel, a galectin, in epithelium-derived cells. Am. J. Physiol. Cell Physiol. 281: C1926-1939.
Vollmer, W., M. von Rechenberg, and J.V. Höltje. (1999). Demonstration of molecular interactions between the murein polymerase PBP1B, the lytic transglycosylase MltA, and the scaffolding protein MipA of Escherichia coli. J. Biol. Chem. 274: 6726-6734.
Wang, K., S. Fu, L. Dong, D. Zhang, M. Wang, X. Wu, E. Shen, L. Luo, C. Li, E.C. Nice, C. Huang, and B. Zou. (2023). Periplocin suppresses the growth of colorectal cancer cells by triggering LGALS3 (galectin 3)-mediated lysophagy. Autophagy 19: 3132-3150.
Xu, L., Y. Shi, S. Zhuang, and N. Liu. (2017). Recent advances on uric acid transporters. Oncotarget 8: 100852-100862.